Organism: Homo sapiens
Location: Cell membrane; Cytoplasm; Multi-pass membrane protein
General function: Involved in ligand-gated sodium channel activity
Specific function: Cation channel with high affinity for sodium, which is gated by extracellular protons and inhibited by the diuretic amiloride. Generates a biphasic current with a fast inactivating and a slow sustained phase. In sensory neurons is proposed to mediate the pain induced by acidosis that occurs in ischemic, damaged or inflamed tissue. May be involved in hyperalgesia. May play a role in mechanoreception. Heteromeric channel assembly seems to modulate channel properties
Domains: ASC (PF00858)

## Associated metabolites
Sodium; Salicylic acid

## Gene Ontology
Component: cell part; membrane; membrane part; intrinsic to membrane; integral to membrane
Function: transporter activity; amiloride-sensitive sodium channel activity; sodium channel activity; cation channel activity; ion channel activity; ion transmembrane transporter activity; substrate-specific transmembrane transporter activity; transmembrane transporter activity
Process: cation transport; ion transport; monovalent inorganic cation transport; sodium ion transport; transport; establishment of localization

## References
PMID 14702039, PMID 17693683, PMID 15317815, PMID 10842183, PMID 12578970, PMID 9571199, PMID 9744806, PMID 9886053, PMID 11587714

Protein: Amiloride-sensitive cation channel 3 (gene ACCN3, UniProt Q9UHC3, HMDBP09054, locus 7q35); also called ASIC3, Acid-sensing ion channel 3, Neuronal amiloride-sensitive cation channel 3, Testis sodium channel 1, hASIC3, hTNaC1